NDUFB4P8 (Homo sapiens): relations recorded in Comparative Toxicogenomics Database

NDUFB4P8 is affected by aristolochic acid A [PMID 33212167].